Type: synthetic organic

Targets:
- Plasmodium falciparum cGMP-dependent protein kinase [PKG] (inhibition; pIC50 9.8; plasmodium falciparum 3d7; PMID 28874661)
- Plasmodium falciparum cGMP-dependent protein kinase [PKG] (pEC50 8.7; plasmodium falciparum 3d7; [3H]-hypoxanthine incorporation; PMID 28874661)

Ligand: ML10